ADAP1 (Homo sapiens): relations recorded in Comparative Toxicogenomics Database
Pathway Commons computed the links between genes from records about chemicals. Many just mean that two genes share a chemical or a treatment in the cited papers.

ADAP1 has its expression controlled by TGFB1 [PMID 30165855].
ADAP1 is affected by 17beta-estradiol [PMID 30165855]; 2,3,7,8-tetrachlorodibenzodioxine [PMID 20106945, 21632981]; 4,4'-sulfonyldiphenol [PMID 31601247]; Aflatoxin B2 alpha [PMID 30157460]; Arsenic [PMID 25304211]; Licochalcone B [PMID 33647349]; Selenium [PMID 19244175]; Vitamin E [PMID 19244175]; benzo[a]pyrene [PMID 27901495]; benzo[e]pyrene [PMID 30157460]; bisphenol A [PMID 31601247]; bisphenol F [PMID 31601247]; butan-1-ol [PMID 29432896]; cadmium atom [PMID 31738976]; cadmium dichloride [PMID 26472689]; cisplatin [PMID 27392435, 27594783]; ethanol [PMID 29432896]; ethylparaben [PMID 37690743]; fulvestrant [PMID 31601247]; lead(0) [PMID 28903495]; leflunomide [PMID 28988120]; methapyrilene [PMID 30157460]; methyl methanesulfonate [PMID 23649840]; ozone [PMID 35430440]; pesticide [PMID 30248838].
ADAP1 is affected by sodium arsenite [PMID 28589171]; sunitinib [PMID 31533062]; temozolomide [PMID 31758290]; toluene [PMID 26717081]; triclosan [PMID 30510588]; valproic acid [PMID 29154799].